Ligand: mecamylamine
Type: synthetic organic, approved drug

Targets:
- nicotinic acetylcholine receptor α1 subunit [CHRNA1] (channel blocker, non-selective; pIC50 5.8; human; (α1)2β1δε)
- nicotinic acetylcholine receptor α2 subunit [CHRNA2] (channel blocker, non-selective; human)
- nicotinic acetylcholine receptor α3 subunit [CHRNA3] (channel blocker, non-selective; pIC50 6.4; human; α3β4)
- nicotinic acetylcholine receptor α3 subunit [CHRNA3] (channel blocker, non-selective; pIC50 5.1; human; α3β2)
- nicotinic acetylcholine receptor α4 subunit [CHRNA4] (channel blocker, non-selective; pIC50 5.4-5.4; human; α4β2)
- nicotinic acetylcholine receptor α4 subunit [CHRNA4] (channel blocker, non-selective; pIC50 5.3-6.5; human; α4β4)
- nicotinic acetylcholine receptor α6 subunit [CHRNA6] (channel blocker, non-selective; pIC50 5.0; human; α6/α3β2β3 chimera)
- nicotinic acetylcholine receptor α7 subunit [CHRNA7] (channel blocker, non-selective; pIC50 4.8; human; (α7)5)